The Fat Storage-inducing Transmembrane Protein 2 (FIT2) Family (TC 9.B.287)

Transporter Classification Database family. Class 9: Incompletely Characterized Transport Systems; subclass 9.B: Putative transport proteins.

The Fat Storage-inducing Transmembrane Protein 2 (FIT2) Family FIT2 aids in partitioning of cellular triacylglycerol into lipid droplets. A genome-wide association study reported the FITM2-R3H domain containing like-HNF4A locus to be associated with type 2 diabetes (T2DM) in East Asian populations. Mice with adipose tissue (AT)-specific FIT2 knockout exhibited lipodystrophic features, with reduced AT mass, insulin resistance, and greater inflammation in AT when fed a high-fat diet. Agrawal et al. 2018 found FIT2 protein abundance is lower in subcutaneous and omental AT obtained from patients with T2DM compared with nondiabetic control subjects. Partial loss of FIT2 protein in primary human adipocytes attenuated their lipid storage capacity and induced insulin resistance. After palmitate treatment, triacylglycerol accumulation, insulin-induced Akt (Ser-473) phosphorylation, and insulin-stimulated glucose uptake were significantly reduced in FIT2 knockdown adipocytes compared with control cells. FIT2 is associated with T2DM in humans and plays an integral role in maintaining metabolically healthy AT function (Agrawal et al. 2018).